# small nucleolar RNA SNR190
KEGG ortholog K26461
Symbol: SNR190

## Genes in model organisms
  Saccharomyces cerevisiae (budding yeast): SNR190
